Adenosylcobalamin biosynthesis in Sulfurisphaera tokodaii (strain DSM 16993 / JCM 10545 / NBRC 100140 / 7) (Sulfolobus tokodaii)

Class: Cofactor biosynthesis

Sub-pathway: cob(II)yrinate a,c-diamide from sirohydrochlorin (anaerobic route)
Step 1 of 10: Sirohydrochlorin cobaltochelatase, gene cbiX (STK_03830), UniProt Q975N6, EC 4.99.1.3
  Co-sirohydrochlorin + 2 H(+) = sirohydrochlorin + Co(2+) [RHEA:15893]
  Evidence for the pathway: by sequence model
Step 6 of 10: Cobalt-precorrin-5B C(1)-methyltransferase, gene cbiD (STK_18210), UniProt Q96ZL3, EC 2.1.1.195
  Co-precorrin-5B + S-adenosyl-L-methionine = Co-precorrin-6A + S-adenosyl-L-homocysteine [RHEA:26285]
  Evidence for the pathway: by sequence model
Step 8 of 10: Probable cobalt-precorrin-6B C(15)-methyltransferase (decarboxylating), gene cbiT (STK_18190), UniProt Q96ZL5, EC 2.1.1.196
  Co-precorrin-6B + S-adenosyl-L-methionine = Co-precorrin-7 + S-adenosyl-L-homocysteine + CO2 [RHEA:36067]
  Function: Catalyzes the methylation of C-15 in cobalt-precorrin-6B followed by the decarboxylation of C-12 to form cobalt-precorrin-7.
  Evidence for the pathway: by sequence model
Step 10 of 10: Cobyrinate a,c-diamide synthase, gene cbiA (STK_03890), UniProt Q975N0, EC 6.3.5.11
  cob(II)yrinate + 2 L-glutamine + 2 ATP + 2 H2O = cob(II)yrinate a,c diamide + 2 L-glutamate + 2 ADP + 2 phosphate + 2 H(+) [RHEA:26289]
  Cofactors: Mg(2+)
  Evidence for the pathway: by sequence model

Sub-pathway: adenosylcobalamin from cob(II)yrinate a,c-diamide
Step 7 of 7: Adenosylcobinamide-GDP ribazoletransferase, gene cobS (STK_23430), UniProt Q96Y25, EC 2.7.8.26
  alpha-ribazole + adenosylcob(III)inamide-GDP = adenosylcob(III)alamin + GMP + H(+) [RHEA:16049]
  alpha-ribazole 5'-phosphate + adenosylcob(III)inamide-GDP = adenosylcob(III)alamin 5'-phosphate + GMP + H(+) [RHEA:23560]
  Cofactors: Mg(2+)
  Location: Cell membrane; Multi-pass membrane protein
  Function: Joins adenosylcobinamide-GDP and alpha-ribazole to generate adenosylcobalamin (Ado-cobalamin). Also synthesizes adenosylcobalamin 5'-phosphate from adenosylcobinamide-GDP and alpha-ribazole 5'-phosphate.
  Evidence for the pathway: by sequence model
